E2F6 (E2F transcription factor 6)
Homo sapiens, HTRIdb

Content: experimentally verified transcription factor binding to human genes, grouped by technique and paper

CpG Chromatin Immunoprecipitation, PMID 12909625 (24):
DDX11, KDM3A, RAD51AP1, TFF1, ZNF83, MCM3, FNTB, RBBP4, DHPS, NEK11, WDR36, CHEK2, GRIK1, PRKAR1A, EFNA5, RECQL, ZNF451, CAMTA2, METTL2B, BRCA1, RYR2, SRSF1, ZNF43, DCTN4
